Trimethylguanosine synthase (gene TGS1, UniProt Q96RS0, HMDBP11975, locus 8q11); also called CLL-associated antigen KW-2, Cap-specific guanine-N2 methyltransferase, Hepatocellular carcinoma-associated antigen 137, Nuclear receptor coactivator 6-interacting protein, PRIP-interacting protein with methyltransferase motif, PIMT, PIPMT

Organism: Homo sapiens
EC: 2.1.1.-
Specific function: Catalyzes the 2 serial methylation steps for the conversion of the 7-monomethylguanosine (m(7)G) caps of snRNAs and snoRNAs to a 2,2,7-trimethylguanosine (m(2,2,7)G) cap structure. The enzyme is specific for guanine, and N7 methylation must precede N2 methylation. Hypermethylation of the m7G cap of U snRNAs leads to their concentration in nuclear foci, their colocalization with coilin and the formation of canonical Cajal bodies (CBs). Plays a role in transcriptional regulation.
Domains: Methyltransf_15 (PF09445)

Reactions:
S-Adenosylmethionine + m(7)G(5')pppR-RNA = S-Adenosylhomocysteine + m(2,7)G(5')pppR-RNA (experimental data)
S-Adenosylmethionine + m(2,7)G(5')pppR-RNA = S-Adenosylhomocysteine + m(2,2,7)G(5')pppR-RNA (experimental data)

Associated metabolites:
S-Adenosylmethionine; S-Adenosylhomocysteine

Pathways:
Nucleocytoplasmic transport (map03013)

Gene Ontology:
Biological process: ncRNA metabolic process; spliceosomal snRNP assembly; small molecule metabolic process; 7-methylguanosine RNA capping; ribonucleoprotein complex import into nucleus; cellular lipid metabolic process; regulation of transcription, DNA-dependent; transcription, DNA-dependent
Cellular component: cytosol; small nuclear ribonucleoprotein complex; nucleoplasm; Cajal body
Molecular function: RNA trimethylguanosine synthase activity